ssuB to ygaN operon
Bacillus subtilis 168, SubtiWiki

Genes in order:
1. ssuB (BSU_08830): aliphatic sulfonate ABC transporter (ATP-binding protein)
2. ssuA (BSU_08840): aliphatic sulfonate ABC transporter (binding lipoprotein)
3. ssuC (BSU_08850): aliphatic sulfonate ABC transporter (permease)
4. ssuD (BSU_08860): aliphatic sulfonate monooxygenase
5. ygaN (BSU_08870): unknown

Repressed by: cymR
Sigma factor: sigA
